iB21_1397: tRNA Charging
Organism: Escherichia coli BL21(DE3)
22 reactions and 24 genes.

1. Alanyl-tRNA synthetase, EC 6.1.1.7
   L-Alanine + ATP + TRNA(Ala) => L-Alanyl-tRNA(Ala) + AMP + Diphosphate  (cytosol)
   Genes: alaS [B21_02512]

2. Aspartyl-tRNA synthetase, EC 6.1.1.12, 6.1.1.23
   L-Aspartate + ATP + TRNA(Asp) => AMP + L-Aspartyl-tRNA(Asp) + Diphosphate  (cytosol)
   Genes: aspS [B21_01825]

3. Arginyl-tRNA synthetase, EC 6.1.1.19
   L-Arginine + ATP + TRNA(Arg) => AMP + L-Arginyl-tRNA(Arg) + Diphosphate  (cytosol)
   Genes: argS [B21_01836]

4. Asparaginyl-tRNA synthetase, EC 6.1.1.22
   L-Asparagine + ATP + TRNA Asn => AMP + L-Asparaginyl-tRNA(Asn) + Diphosphate  (cytosol)
   Genes: asnS [B21_00941]

5. Histidyl-tRNA synthetase, EC 6.1.1.21
   ATP + L-Histidine + TRNA(His) => AMP + L-Histidyl-tRNA(His) + Diphosphate  (cytosol)
   Genes: hisS [B21_02368]

6. Cysteinyl-tRNA synthetase, EC 6.1.1.16, 6.1.1.15
   ATP + L-Cysteine + TRNA(Cys) => AMP + L-Cysteinyl-tRNA(Cys) + Diphosphate  (cytosol)
   Genes: cysS [B21_00481]

7. Glutaminyl-tRNA synthetase, EC 6.1.1.18
   ATP + L-Glutamine + TRNA(Gln) => AMP + L-Glutaminyl-tRNA(Gln) + Diphosphate  (cytosol)
   Genes: glnS [B21_00628]

8. Isoleucyl-tRNA synthetase, EC 6.1.1.5
   ATP + L-Isoleucine + TRNA(Ile) => AMP + L-Isoleucyl-tRNA(Ile) + Diphosphate  (cytosol)
   Genes: ileS [B21_00029]

9. Glycyl-tRNA synthetase, EC 6.1.1.14
   ATP + Glycine + TRNA(Gly) => AMP + Glycyl-tRNA(Gly) + Diphosphate  (cytosol)
   Genes: glyS [B21_03361] and glyQ [B21_03362]

10. Leucyl-tRNA synthetase, EC 6.1.1.4
   ATP + L-Leucine + TRNA(Leu) => AMP + L-Leucyl-tRNA(Leu) + Diphosphate  (cytosol)
   Genes: leuS [B21_00600]

11. Lysyl-tRNA synthetase, EC 6.1.1.6
   ATP + L-Lysine + TRNA(Lys) => AMP + L-Lysine-tRNA (Lys) + Diphosphate  (cytosol)
   Genes: lysU [B21_03962] or lysS [B21_02685]

12. Methionyl-tRNA synthetase, EC 6.1.1.10
   ATP + L-Methionine + TRNA(Met) => AMP + L-Methionyl-tRNA (Met) + Diphosphate  (cytosol)
   Genes: metG [B21_02002]

13. Methionyl-tRNA formyltransferase, EC 2.1.2.9
   10-Formyltetrahydrofolate + L-Methionyl-tRNA (Met) => N-Formylmethionyl-tRNA + H+ + 5,6,7,8-Tetrahydrofolate  (cytosol)
   Genes: fmt [B21_03089]

14. Phenylalanyl-tRNA synthetase, EC 6.1.1.20
   ATP + L-Phenylalanine + TRNA(Phe) => AMP + L-Phenylalanyl-tRNA(Phe) + Diphosphate  (cytosol)
   Genes: pheT [B21_01671] and pheS [B21_01672]

15. Prolyl-tRNA synthetase, EC 6.1.1.15
   ATP + L-Proline + TRNA(Pro) => AMP + Diphosphate + L-Prolyl-tRNA(Pro)  (cytosol)
   Genes: proS [B21_00192]

16. Seryl-tRNA synthetase, EC 6.1.1.11
   ATP + L-Serine + TRNA(Ser) => AMP + Diphosphate + L-Seryl-tRNA(Ser)  (cytosol)
   Genes: serS [B21_00904]

17. Seryl-tRNA synthetase (selenocystein), EC 6.1.1.11
   ATP + L-Serine + TRNA(SeCys) => AMP + Diphosphate + L-Seryl-tRNA(Sec)  (cytosol)
   Genes: serS [B21_00904]

18. Selenocysteine synthase, EC 2.9.1.1
   Selenophosphate + L-Seryl-tRNA(Sec) => H+ + Phosphate + L-Selenocysteinyl-tRNA(Sec)  (cytosol)
   Genes: selA [B21_03397]

19. Threonyl-tRNA synthetase, EC 6.1.1.3
   ATP + L-Threonine + TRNA(Thr) => AMP + Diphosphate + L-Threonyl-tRNA(Thr)  (cytosol)
   Genes: thrS [B21_01677]

20. Tryptophanyl-tRNA synthetase, EC 6.1.1.2
   ATP + TRNA(Trp) + L-Tryptophan => AMP + Diphosphate + L-Tryptophanyl-tRNA(Trp)  (cytosol)
   Genes: trpS [B21_03188]

21. Tyrosyl-tRNA synthetase, EC 6.1.1.1
   ATP + TRNA(Tyr) + L-Tyrosine => AMP + Diphosphate + L-Tyrosyl-tRNA(Tyr)  (cytosol)
   Genes: tyrS [B21_01597]

22. Valyl-tRNA synthetase, EC 6.1.1.9
   ATP + TRNA(Val) + L-Valine => AMP + Diphosphate + L-Valyl-tRNA(Val)  (cytosol)
   Genes: valS [B21_04088]